receptor tyrosine kinases rtk
Organism: Homo sapiens
Source: HPMR, functional category of intercellular communication
Parent category: receptor

Members (50):
1. ALK, AXL, DDR1, DDR2, EGFR, EPHA1, EPHA2, EPHA3, EPHA4, EPHA5, EPHA6, EPHA7, EPHA8, EPHB1, EPHB2, EPHB3, EPHB4, EPHB6, ERBB2, ERBB3, ERBB4, FGFR1, FGFR2, FGFR3, FGFR4, FGFRL1, FLT1, FLT3, FLT4, IGF1R, INSRR, KDR, LTK, MERTK, MST1R, MUSK, NTRK1, NTRK2, NTRK3, PDGFRA, PDGFRB, PTK7, ROR1, ROR2, ROS1, RYK, TEK, TFG, TIE1, TYRO3